Ortholog: netrin 1
KEGG ortholog K06843
Symbol: NTN1

Pathways
* Axon guidance (map04360)
* Axon regeneration (map04361)
* IgSF CAM signaling (map04517)

Diseases
* Congenital mirror movements (H01287)

Functional classification
* KEGG Orthology (KO) > Brite Hierarchies > Protein families: signaling and cellular processes > Glycosaminoglycan binding proteins
* Glycosaminoglycan binding proteins > Heparan sulfate / Heparin > Axon guidance molecules

Genes in model organisms
* Homo sapiens (human): NTN1
* Mus musculus (house mouse): Ntn1
* Drosophila melanogaster (fruit fly): NetB, NetA
* Caenorhabditis elegans (nematode): unc-6
* Rattus norvegicus (rat): Ntn1
* Danio rerio (zebrafish): ntn1b, ntn1a, ntn2

References
* Li J et al. Systematic mapping and functional analysis of a family of human epididymal secretory sperm-located proteins. Mol Cell Proteomics 9:2517-28 (2010) PMID:20736409
